MNXR164512: protein dithiol:quinone oxidoreductase DsbB

Reaction: a [disulfide-bond carrier protein] carrying a disulfide bond (MNXM1089794) + an electron-transfer quinol (MNXM162252) = a [disulfide-bond carrier protein] with reduced L-cysteine residues (MNXM1089818) + an electron-transfer quinone (MNXM2824)
Mass and charge balanced.
Compounds:
- a [disulfide-bond carrier protein] carrying a disulfide bond (MNXM1089794; metacycM:Oxidized-Disulfide-Carrier-Proteins), C10H12N4O4S2*4, charge 0, SMILES [*]N[C@H]1CSSC[C@@H](C([*])=O)NC(=O)[C@H]([*])NC(=O)[C@H]([*])NC1=O
- an electron-transfer quinol (MNXM162252; metacycM:ETR-Quinols), C6H2O2*4, charge 0, SMILES [*]C1=C([*])C(O)=C([*])C([*])=C1O
- a [disulfide-bond carrier protein] with reduced L-cysteine residues (MNXM1089818; metacycM:Reduced-Disulfide-Carrier-Proteins), C10H14N4O4S2*4, charge 0, SMILES [*]N[C@@H](CS)C(=O)N[C@@H]([*])C(=O)N[C@@H]([*])C(=O)N[C@@H](CS)C([*])=O
- an electron-transfer quinone (MNXM2824; metacycM:ETR-Quinones), C6O2*4, charge 0, SMILES [*]C1=C([*])C(=O)C([*])=C([*])C1=O
EC numbers: 1.8.5.9 (protein dithiol:quinone oxidoreductase DsbB)

The same reaction in each source database:
- MetaCyc RXN-19950: a [disulfide-bond carrier protein] with reduced L-cysteine residues + an electron-transfer quinone => a [disulfide-bond carrier protein] carrying a disulfide bond + an electron-transfer quinol
